RHEA:18605: scyllo-inosamine 4-kinase

Enzyme classification: EC 2.7.1.65, scyllo-inosamine 4-kinase
Equation: 1-amino-1-deoxy-scyllo-inositol + ATP = 1-amino-1-deoxy-scyllo-inositol 4-phosphate + ADP + H(+)
Participants:
- 1-amino-1-deoxy-scyllo-inositol [1-ammonio-1-deoxy-scyllo-inositol]: CHEBI:57671; formula C6H14NO5, charge 1; SMILES [NH3+][C@@H]1[C@@H](O)[C@H](O)[C@@H](O)[C@H](O)[C@H]1O
- ATP [ATP(4−)]: CHEBI:30616; formula C10H12N5O13P3, charge -4; SMILES Nc1ncnc2c1ncn2[C@@H]1O[C@H](COP(=O)([O-])OP(=O)([O-])OP(=O)([O-])[O-])[C@@H](O)[C@H]1O
- 1-amino-1-deoxy-scyllo-inositol 4-phosphate [1-ammonio-1-deoxy-scyllo-inositol 4-phosphate(1−)]: CHEBI:58325; formula C6H13NO8P, charge -1; SMILES [NH3+][C@@H]1[C@@H](O)[C@H](O)[C@@H](OP(=O)([O-])[O-])[C@H](O)[C@H]1O
- ADP [ADP(3−)]: CHEBI:456216; formula C10H12N5O10P2, charge -3; SMILES Nc1ncnc2c1ncn2[C@@H]1O[C@H](COP(=O)([O-])OP(=O)([O-])[O-])[C@@H](O)[C@H]1O
- H(+) [hydron]: CHEBI:15378; formula H, charge 1; SMILES [H+]
Reaction SMILES (left to right): [NH3+][C@@H]1[C@@H](O)[C@H](O)[C@@H](O)[C@H](O)[C@H]1O.NC1=NC=NC2=C1N=CN2[C@@H]1O[C@H](COP(=O)([O-])OP(=O)([O-])OP(=O)([O-])[O-])[C@@H](O)[C@H]1O>>[NH3+][C@@H]1[C@@H](O)[C@H](O)[C@@H](OP(=O)([O-])[O-])[C@H](O)[C@H]1O.NC1=NC=NC2=C1N=CN2[C@@H]1O[C@H](COP(=O)([O-])OP(=O)([O-])[O-])[C@@H](O)[C@H]1O.[H+]
Status: approved, chemically balanced.
Gene Ontology function: GO:0050276 scyllo-inosamine 4-kinase activity
Cross-references: MetaCyc SCYLLO-INOSAMINE-KINASE-RXN; KEGG R03384

Literature: PMID:4376579, PMID:6076630
